MNXR155350: Cresol transport via diffusion

Reaction: 4-Cresol [side 1] = 4-Cresol [side 2]
Mass and charge balanced. Transport between compartments.
Compounds:
- 4-Cresol (MNXM1092731; biggM:cresol)

The same reaction in each source database:
- BiGG CRESOLtex (Cresol transport via diffusion): 4-Cresol [extracellular] = 4-Cresol [cytosol]
